# GW 0791
KEGG compound C15644

Properties:
* Formula: C25H30O3
* Exact mass: 378.2195
* Mol weight: 378.5039

Cross-references:
* CAS: 503620-39-1
* PubChem: 17396634
* ChEBI: 80001
* NIKKAJI: J2.795.644K
